# [3H]PGE2
Type: synthetic organic

Targets:
- DP1 receptor (agonist; pKd 7.5-7.9; unknown)
- EP1 receptor [Ptger1] (agonist, full agonist; pKd 7.3-7.6; rat; PMID 8940129, 9537820)
- EP1 receptor [PTGER1] (agonist, full agonist; pKd 7.6-7.9; human; PMID 16604093, 10634944, 11999132)
- EP2 receptor [Ptger2] (agonist, full agonist; pKd 7.7; mouse; PMID 14699136)
- EP2 receptor [Ptger2] (agonist, full agonist; pKd 7.8-8.3; rat; PMID 9537820, 9440134)
- EP2 receptor [PTGER2] (agonist, full agonist; pKd 7.7-7.9; human; PMID 16604093, 10634944)
- EP3 receptor [PTGER3] (agonist, full agonist; pKd 8.2-9.5; human; PMID 16604093, 10634944)
- EP3 receptor [Ptger3] (agonist, full agonist; pKd 9.1; rat; PMID 9537820)
- EP4 receptor [Ptger4] (agonist, full agonist; pKd 9.0; rat; PMID 9537820)
- EP4 receptor [PTGER4] (agonist, full agonist; pKd 7.6-9.5; human; PMID 16604093, 10634944, 10952683, 22480736)
- OATP2A1 [SLCO2A1] (binding, non-selective; human; PMID 9506966)
- OATP3A1 [SLCO3A1] (non-selective; human)